Glycerol degradation via glycerol kinase pathway in Listeria monocytogenes serovar 1/2a (strain ATCC BAA-679 / EGD-e)

Class: Polyol metabolism

Sub-pathway: sn-glycerol 3-phosphate from glycerol
Step 1 of 1: Glycerol kinase, gene glpK (lmo1538), UniProt Q8Y6Z2, EC 2.7.1.30
  glycerol + ATP = sn-glycerol 3-phosphate + ADP + H(+) [RHEA:21644]
  Regulation: Activated by phosphorylation and inhibited by fructose 1,6-bisphosphate (FBP).
  Function: Key enzyme in the regulation of glycerol uptake and metabolism. Catalyzes the phosphorylation of glycerol to yield sn-glycerol 3-phosphate.
  Evidence for the pathway: by sequence model
